3-hydroxy-2-indolone-3-acetyl-aspartic acid (cpd22014) in ModelSEED biochemistry

formula C14H12N2O7, charge -2, mass 322.0; SMILES O=C([O-])C[C@H](NC(=O)CC1(O)C(=O)Nc2ccccc21)C(=O)[O-]; InChIKey QMZGZQXNSUNJEY-CUVJYRNJSA-L

Synonyms: (3-hydroxy-2-oxindol-3-yl)acetyl-L-aspartate; 3-hydroxy-2-oxindole-3-acetyl-L-aspartate; 3-hydroxy-2-oxindole-3-acetyl-asp; 3-hydroxy-2-oxindole-3-acetyl-aspartic acid

MetaCyc 3-HYDROXY-2-OXINDOLE-3-ACETYL-ASP

Formed in:
- 2-oxindole-3-acetyl-asp => 3-hydroxy-2-indolone-3-acetyl-aspartic acid (rxn23845)
Consumed in:
- 3-hydroxy-2-indolone-3-acetyl-aspartic acid => 3-(O-beta-glucosyl)-2-indolone-3-acetyl-aspartic acid (rxn23846)
- UDP-glucose + 3-hydroxy-2-indolone-3-acetyl-aspartic acid <=> UDP + H+ + 3-(O-beta-glucosyl)-2-indolone-3-acetyl-aspartic acid (rxn47166)